sanguinarine
Homo sapiens, Comparative Toxicogenomics Database, MeSH C005705

Sanguinarine results in decreased expression of protein:
- CLDN2, CLDN3, CLDN4, CLDN5, MMP2, MMP9, SNAI1 (PMID 19063874)
- CDH2, VIM (PMID 37393519)
- BCL2 (PMID 22215411)
- EGR1 (PMID 23660334)
- NQO1 (PMID 22021338)

Sanguinarine results in increased expression of mRNA:
- BCL2L14, CASP1, CASP5, LTB, NFKBIZ, NLRP1, TNFSF10 (PMID 24345465)
- CDH1, TJP1 (PMID 37393519)
- CYP1A1, CYP1B1 (PMID 15993743)

Sanguinarine results in increased activity of protein:
- CASP8, CASP9 (PMID 19346183)
- CYP1A1, CYP1B1 (PMID 15993743)
- CASP3 (PMID 19135517)

Sanguinarine results in decreased expression of mRNA:
- CDH2, VIM (PMID 37393519)
- MMP2, MMP9 (PMID 19063874)
- NQO1 (PMID 22021338)

Sanguinarine results in increased expression of protein:
- CDH1, TJP1 (PMID 37393519)
- BAX (PMID 22215411)
- EGR1 (PMID 23660334)

Sanguinarine results in increased phosphorylation of protein:
- MAPK1, MAPK3, MAPK8, MAPK9 (PMID 19135517)

Sanguinarine results in decreased expression of protein alternative form:
- CASP3, CASP9 (PMID 19135517)

Sanguinarine results in decreased activity of protein:
- CYP1A1 (PMID 15993743)
- HPGDS (PMID 25603235)

Sanguinarine results in increased cleavage of protein:
- BID (PMID 23660334)

Interactions in context:
- sanguinarine promotes the reaction [AHR protein binds to ARNT protein] (PMID 15993743)
- sanguinarine results in increased activity of and affects the localization of AHR protein (PMID 15993743)
- sanguinarine results in increased localization of and results in increased activity of AHR protein (PMID 15993743)
- [sanguinarine co-treated with Arsenic Trioxide] results in increased expression of BBC3 mRNA (PMID 24345465)
- [sanguinarine results in increased chemical synthesis of Reactive Oxygen Species] which results in decreased expression of BCL2 protein (PMID 23660334)
- [sanguinarine co-treated with Arsenic Trioxide] results in increased expression of BCL2L14 mRNA (PMID 24345465)
- [Acetylcysteine results in decreased abundance of Reactive Oxygen Species] inhibits the reaction [sanguinarine results in increased cleavage of BID protein] (PMID 23660334)
- [sanguinarine co-treated with Arsenic Trioxide] results in increased expression of BIK mRNA (PMID 24345465)
- [sanguinarine results in increased chemical synthesis of Reactive Oxygen Species] which results in decreased expression of BIRC2 protein (PMID 23660334)
- [sanguinarine co-treated with Arsenic Trioxide] results in increased expression of BNIP3L mRNA (PMID 24345465)
- sanguinarine binds to and results in decreased activity of BRD4 protein (PMID 37393519)
- [sanguinarine co-treated with Arsenic Trioxide] results in increased expression of CARD18 mRNA (PMID 24345465)
- [sanguinarine co-treated with Arsenic Trioxide] results in increased expression of CARD6 mRNA (PMID 24345465)
- [sanguinarine co-treated with Arsenic Trioxide] results in increased expression of CASP1 mRNA (PMID 24345465)
- [sanguinarine co-treated with Arsenic Trioxide] results in increased expression of CASP10 mRNA (PMID 24345465)
- [sanguinarine co-treated with Arsenic Trioxide co-treated with TNFSF10 protein] results in increased cleavage of and results in increased activity of CASP3 protein (PMID 24345465)
- [sanguinarine co-treated with Arsenic Trioxide] results in increased activity of CASP3 protein (PMID 24345465)
- [sanguinarine co-treated with TNFSF10 protein] results in increased cleavage of and results in increased activity of CASP3 protein (PMID 24345465)
- [sanguinarine results in increased chemical synthesis of Reactive Oxygen Species] which results in increased activity of CASP3 protein (PMID 23660334)
- [sanguinarine co-treated with Arsenic Trioxide] results in increased expression of CASP4 mRNA (PMID 24345465)
- [sanguinarine co-treated with Arsenic Trioxide] results in increased expression of CASP5 mRNA (PMID 24345465)
- [sanguinarine co-treated with Arsenic Trioxide co-treated with TNFSF10 protein] results in increased cleavage of and results in increased activity of CASP8 protein (PMID 24345465)
- [sanguinarine co-treated with Arsenic Trioxide] results in increased activity of CASP8 protein (PMID 24345465)
- [sanguinarine co-treated with TNFSF10 protein] results in increased activity of CASP8 protein (PMID 24345465)
- [sanguinarine results in increased chemical synthesis of Reactive Oxygen Species] which results in increased activity of CASP9 protein (PMID 23660334)
- [sanguinarine co-treated with Arsenic Trioxide] results in increased expression of DEDD2 mRNA (PMID 24345465)
- sanguinarine promotes the reaction [Reactive Oxygen Species results in increased activity of EGR1 protein] (PMID 23660334)
- [sanguinarine co-treated with Arsenic Trioxide] results in increased expression of FAS mRNA (PMID 24345465)
- [sanguinarine co-treated with Arsenic Trioxide] results in increased expression of FASLG mRNA (PMID 24345465)
- sanguinarine inhibits the reaction [GSTA3 protein results in increased metabolism of 1-chloro-2,4-dinitrobenzene-glutathione conjugate] (PMID 23769903)
- sanguinarine inhibits the reaction [GSTP1 protein results in increased metabolism of 1-chloro-2,4-dinitrobenzene-glutathione conjugate] (PMID 23769903)
- sanguinarine inhibits the reaction [Tetradecanoylphorbol Acetate results in increased expression of GSTP1 mRNA] (PMID 15313406)
- sanguinarine inhibits the reaction [TNF protein results in increased expression of GSTP1 mRNA] (PMID 15313406)
- [sanguinarine co-treated with Arsenic Trioxide] results in increased expression of LTB mRNA (PMID 24345465)
- 2-(2-amino-3-methoxyphenyl)-4H-1-benzopyran-4-one inhibits the reaction [sanguinarine results in increased phosphorylation of MAPK1 protein] (PMID 19135517)
- pyrazolanthrone inhibits the reaction [sanguinarine results in increased phosphorylation of MAPK1 protein] (PMID 19135517)
- sanguinarine inhibits the reaction [Roflumilast inhibits the reaction [TGFB1 protein results in increased phosphorylation of MAPK1 protein]] (PMID 39197814)
- sanguinarine promotes the reaction [TGFB1 protein results in increased phosphorylation of MAPK1 protein] (PMID 39197814)
- 2-(2-amino-3-methoxyphenyl)-4H-1-benzopyran-4-one inhibits the reaction [sanguinarine results in increased phosphorylation of MAPK3 protein] (PMID 19135517)
- pyrazolanthrone inhibits the reaction [sanguinarine results in increased phosphorylation of MAPK3 protein] (PMID 19135517)
- sanguinarine inhibits the reaction [Roflumilast inhibits the reaction [TGFB1 protein results in increased phosphorylation of MAPK3 protein]] (PMID 39197814)
- sanguinarine promotes the reaction [TGFB1 protein results in increased phosphorylation of MAPK3 protein] (PMID 39197814)
- pyrazolanthrone inhibits the reaction [sanguinarine results in increased phosphorylation of MAPK8 protein] (PMID 19135517)
- pyrazolanthrone inhibits the reaction [sanguinarine results in increased phosphorylation of MAPK9 protein] (PMID 19135517)
- [sanguinarine co-treated with Arsenic Trioxide] results in increased expression of NLRP1 mRNA (PMID 24345465)
- [sanguinarine co-treated with Arsenic Trioxide] results in increased expression of PMAIP1 mRNA (PMID 24345465)
- [sanguinarine co-treated with Arsenic Trioxide] results in increased expression of PYCARD mRNA (PMID 24345465)
- sanguinarine inhibits the reaction [Roflumilast inhibits the reaction [TGFB1 protein results in increased phosphorylation of SMAD3 protein]] (PMID 39197814)
- sanguinarine promotes the reaction [TGFB1 protein results in increased phosphorylation of SMAD3 protein] (PMID 39197814)
- [sanguinarine co-treated with Arsenic Trioxide] results in increased expression of TNFRSF10B mRNA (PMID 24345465)
- [sanguinarine co-treated with Arsenic Trioxide] results in increased expression of TNFRSF10B protein (PMID 24345465)
- [sanguinarine co-treated with Arsenic Trioxide] results in increased expression of TNFRSF1B mRNA (PMID 24345465)
- [sanguinarine co-treated with Arsenic Trioxide] results in increased expression of TNFSF10 mRNA (PMID 24345465)
- TNFSF10 protein results in increased susceptibility to [Arsenic Trioxide co-treated with sanguinarine] (PMID 24345465)
- [sanguinarine results in increased chemical synthesis of Reactive Oxygen Species] which results in decreased expression of XIAP protein (PMID 23660334)

Effects on cell and tissue processes:
- Acetylcysteine inhibits the reaction [[sanguinarine results in increased chemical synthesis of Reactive Oxygen Species] which affects activation of cysteine-type endopeptidase activity], in HCT116 Cells (PMID 23660334)
- [sanguinarine results in increased chemical synthesis of Reactive Oxygen Species] which affects activation of cysteine-type endopeptidase activity, in HCT116 Cells (PMID 23660334)
- sanguinarine results in decreased cell chemotaxis, in Kidney, Cell Line, Tumor (PMID 37393519)
- sanguinarine analog results in increased cell death, in MCF-7 Cells (PMID 22560901)
- sanguinarine results in decreased cell migration, in Kidney, Cell Line, Tumor (PMID 37393519)
- sanguinarine affects the reaction [BRD4 protein affects cell population proliferation], in Kidney, Cell Line, Tumor (PMID 37393519)
- sanguinarine results in decreased cell population proliferation, in MCF-7 Cells (PMID 22560901)
- sanguinarine results in decreased cell population proliferation, in Kidney, Cell Line, Tumor (PMID 37393519)
- BRD4 protein affects the reaction [sanguinarine results in decreased cellular metabolic process], in Kidney, Cell Line, Tumor (PMID 37393519)
- sanguinarine results in decreased cellular metabolic process, in Kidney, Cell Line, Tumor (PMID 37393519)
- Acetylcysteine inhibits the reaction [[sanguinarine results in increased chemical synthesis of Reactive Oxygen Species] which affects negative regulation of mitochondrial membrane potential], in HCT116 Cells (PMID 23660334)
- sanguinarine promotes the reaction [Reactive Oxygen Species affects negative regulation of mitochondrial membrane potential], in HCT116 Cells (PMID 23660334)
- [sanguinarine results in increased chemical synthesis of Reactive Oxygen Species] which affects negative regulation of mitochondrial membrane potential, in HCT116 Cells (PMID 23660334)
- Acetylcysteine inhibits the reaction [[sanguinarine results in increased chemical synthesis of Reactive Oxygen Species] which affects positive regulation of apoptotic process], in HCT116 Cells (PMID 23660334)
- EGR1 protein affects the reaction [[sanguinarine results in increased chemical synthesis of Reactive Oxygen Species] which affects positive regulation of apoptotic process], in HCT116 Cells (PMID 23660334)
- [sanguinarine results in increased chemical synthesis of Reactive Oxygen Species] which affects positive regulation of apoptotic process, in HCT116 Cells (PMID 23660334)
- TNFSF10 protein promotes the reaction [[Arsenic Trioxide co-treated with sanguinarine] results in increased positive regulation of apoptotic process], in Lung, Cell Line, Tumor (PMID 24345465)
- Arsenic Trioxide promotes the reaction [sanguinarine results in decreased positive regulation of cell population proliferation], in Lung, Cell Line, Tumor (PMID 24345465)
- sanguinarine promotes the reaction [Cisplatin results in decreased positive regulation of cell population proliferation], in Lung, Cell Line, Tumor (PMID 24345465)
- sanguinarine promotes the reaction [Topotecan results in decreased positive regulation of cell population proliferation], in Lung, Cell Line, Tumor (PMID 24345465)
- sanguinarine results in decreased positive regulation of cell population proliferation, in Lung, Cell Line, Tumor (PMID 24345465)
- TNFRSF10B protein promotes the reaction [[Arsenic Trioxide co-treated with sanguinarine co-treated with TNFSF10 protein] results in decreased positive regulation of cell population proliferation], in Lung, Cell Line, Tumor (PMID 24345465)
- TNFRSF10B protein promotes the reaction [[Arsenic Trioxide co-treated with sanguinarine] results in decreased positive regulation of cell population proliferation], in Lung, Cell Line, Tumor (PMID 24345465)
- TNFSF10 protein promotes the reaction [[Arsenic Trioxide co-treated with sanguinarine] results in decreased positive regulation of cell population proliferation], in Lung, Cell Line, Tumor (PMID 24345465)
- sanguinarine inhibits the reaction [Cisplatin results in decreased response to antineoplastic agent], in Lung, Cell Line, Tumor (PMID 24345465)
- sanguinarine results in decreased wound healing, spreading of cells, in Kidney, Cell Line, Tumor (PMID 37393519)
